A biosynthetic gene cluster
Organism: Catenulispora acidiphila DSM 44928 (NCBI taxon 479433)
Biosynthetic class: other
Locus: CP001700.1, positions 3108359-3124919. Evidence linking the locus to the compound: Heterologous expression
Annotation: completeness complete, quality questionable.

genes involved in the biosynthesis of the pyrrole-\n2,5-dicarboxylic acid moiety are not yet identified

Genes, in cluster order
- cabR12 (Caci_2714, ACU71629.1): sodium/hydrogen exchanger. predicted role: transport
- cabR11 (Caci_2715, ACU71630.1): FAD dependent oxidoreductase. predicted role: biosynthetic, additional; domains DAO
- cabR10 (Caci_2716, ACU71631.1): Pyridoxal-5'-phosphate-dependent protein beta subunit. predicted role: biosynthetic, additional; domains PALP
- cabL (Caci_2717, ACU71632.1): amide synthetase. role: scaffold biosynthesis; domain order AMP-binding
- cabK (Caci_2718, ACU71633.1): b-ketotyrosyl-reductase. role: scaffold biosynthesis; domains novK
- cabR9 (Caci_2719, ACU71634.1): conserved hypothetical protein
- cabJ (Caci_2720, ACU71635.1): b-ketotyrosyl-reductase. role: scaffold biosynthesis; domain order PKS_KR
- cabY (Caci_2721, ACU71636.1): MbtH-like protein. role: scaffold biosynthesis
- cabI (Caci_2722, ACU71637.1): cytochrome P450. role: scaffold biosynthesis; domains novI, p450
- cabH (Caci_2723, ACU71638.1): peptide synthetase-like protein. role: scaffold biosynthesis; domain order AMP-binding - PCP
- cabhal (Caci_2724, ACU71639.1): tryptophan halogenase. role: tailoring; domains Trp_halogenase
- cabR8 (Caci_2725, ACU71640.1): transcriptional regulator, LuxR family. role: regulation
- cabR5 (Caci_2726, ACU71641.1): drug resistance transporter, EmrB/QacA subfamily. role: resistance/immunity
- cabR7 (Caci_2727, ACU71642.1): transcriptional regulator, TetR family. role: regulation

References: PMID 24554531, PMID 21304647

This cluster makes cacibiocin B (MIBiG BGC0001154).

Compounds
- cacibiocin B: C15H8Cl2N2O7, 397.9709 Da; SMILES OC(=O)C1=CC=C(N1)C(=O)NC1=C(O)C2=CC(Cl)=C(O)C(Cl)=C2OC1=O; database ids npatlas:NPA03913